Caption: Rational design and genetic instability of individual lycopene overproduction constructs for Synechocystis. Four individual pathway constructs were designed: high expression (pGT432), medium expression (pGT433), low burden (pGT434) and high burden (pGT435). Each construct was individually assembled using Start-Stop Assembly in the destination vector pGT270 (). pGT434 was not cloneable in E. coli (in three independent attempts). Synechocystis was individually transformed with each pathway and PCR screening was used to assess genetic stability (detail in ). In each case flanking sequences allowing integration at the ndhB neutral site in the Synechocystis genome were present and antibiotic selection pressure maintained the kanamycin resistance gene kanR, but gross deletions in the lycopene pathway-encoding constructs were observed. Promoters in descending order of strength as characterised using EYFP: P1 = SPLc25, P2 = SPLc19, P3 = SPLc47, P4 = SPLc3, P5 = SPLc45 and P6 = SPLc17. RBSs in descending order of strength as characterised using EYFP: R1 = RBSc4, R2 = RBSc21, R3 = RBSc110, R4 = RBSc123, R5 = RBSc48 and R6 = RBSc249.
Paper: Combinatorial assembly platform enabling engineering of genetically stable metabolic pathways in cyanobacteria. George M Taylor, et al. Nucleic Acids Res. 2021 Dec 2;49(21):e123-e123. PMC8643660, F3
Pathway figure: Combinatorial assembly platform enabling engineering of genetically stable metabolic pathways in cyanobacteria
